N-acetylneuraminate degradation in Staphylococcus aureus (strain USA300 / TCH1516)

Class: Amino-sugar metabolism

Sub-pathway: D-fructose 6-phosphate from N-acetylneuraminate
Step 1 of 5: N-acetylneuraminate lyase, gene nanA (USA300HOU_0335), UniProt A8YZD9, EC 4.1.3.3
  aceneuramate = aldehydo-N-acetyl-D-mannosamine + pyruvate [RHEA:23296]
  Location: Cytoplasm
  Function: Catalyzes the reversible aldol cleavage of N-acetylneuraminic acid (sialic acid; Neu5Ac) to form pyruvate and N-acetylmannosamine (ManNAc) via a Schiff base intermediate.
  Evidence for the pathway: by sequence model
Step 3 of 5: N-acetylmannosamine-6-phosphate 2-epimerase, gene nanE (USA300HOU_0338), UniProt A8YZE2, EC 5.1.3.9
  an N-acyl-D-mannosamine 6-phosphate => an N-acyl-D-glucosamine 6-phosphate [RHEA:23932]
  aldehydo-N-acetyl-D-mannosamine 6-phosphate => N-acetyl-D-glucosamine 6-phosphate [RHEA:25257]
  Evidence for the pathway: by sequence model
Step 5 of 5: Glucosamine-6-phosphate deaminase, gene nagB (USA300HOU_0563), UniProt A8YZR7, EC 3.5.99.6
  alpha-D-glucosamine 6-phosphate + H2O = beta-D-fructose 6-phosphate + NH4(+) [RHEA:12172]
  Evidence for the pathway: by sequence model
